Reaction class: C2x-C4a:N2x+*-*+O4a:C1x-C1b; N2x-N1a:C2x-*:C1x-C1b
KEGG reaction class RC01629 (atom-type changes at the reaction centre, the different atoms and the matched atoms)

## Substrate-product pairs
4-Aminobutyraldehyde / 1-Pyrroline
Piperideine / 5-Aminopentanal

## Reactions
5-Aminopentanal <=> Piperideine (R06741)

## Pathways
Tropane, piperidine and pyridine alkaloid biosynthesis (rn00960)
Metabolic pathways (rn01100)
Biosynthesis of secondary metabolites (rn01110)
